EPM2A (Homo sapiens): relations recorded in HumanCyc
The pairs below are inferred automatically from reactions and complexes. Any citations are for those, not for the pair itself.

EPM2A catalyses a step that precedes the step catalysed by GALNT1 [PMID 7592619, 8690719]; GALNT10; GALNT11; GALNT12; GALNT13; GALNT14; GALNT15; GALNT16; GALNT17; GALNT18; GALNT2; GALNT3; GALNT4; GALNT5; GALNT6; GALNT7; GALNT8; GALNT9; GALNTL6; OGT [PMID 2137449]; SELENOO [PMID 30270044]; TPST1 [PMID 9501187]; TPST2.